PAAF1 (proteasomal ATPase-associated factor 1)
Signalling relations curated in SPIKE. Organism: Homo sapiens.

- Interacts with: HSP90B3P (IP) [PMID 17353931]; PSMD14 (Y2H) [PMID 17145710, 17353931]; FADS1 (Y2H) [PMID 17145710, 17353931]; PSMD6 (Y2H) [PMID 17145710, 17353931]; PSMC3 (Y2H) [PMID 17145710, 17353931]; PSMC2 (Y2H) [PMID 17145710, 17353931]; PSMC1 (Y2H) [PMID 17145710, 17353931]; PSMC5 (Y2H) [PMID 17145710, 17353931]; PSMC4 (Y2H) [PMID 17145710, 17353931]; PSMD11 (Y2H) [PMID 17145710, 17353931]; PSMD12 (Y2H) [PMID 17145710, 17353931]; PSMD7 (Y2H) [PMID 17145710, 17353931]; PSMD2 (Y2H) [PMID 17145710, 17353931]; PSMD3 (Y2H) [PMID 17145710, 17353931]; PSMC6 (Y2H) [PMID 17145710, 17353931]; PSMD1 (Y2H) [PMID 17145710, 17353931]; PSMD8 (Y2H) [PMID 17145710, 17353931]; PSMD10 (Y2H) [PMID 17145710, 17353931]; ALDH16A1 (Y2H) [PMID 17145710, 17353931]; DERA (Y2H) [PMID 17145710, 17353931]; GTPBP3 (IP) [PMID 17353931]; TNFRSF1A (IP) [PMID 17353931]